Eif4ebp2 (MGI:MGI:109198)
GO-CAM causal activity model. Organism: Mus musculus.

Annotated activities:
- Eif4ebp2 acts causally upstream of or within regulation of translational initiation [PMID 8939971]
- Eif4ebp2 acts causally upstream of or within TOR signaling [PMID 8939971]
- Eif4ebp2 acts causally upstream of or within insulin receptor signaling pathway [PMID 8939971]
- Eif4ebp2 has protein binding [PMID 8939971]